# SLC2A4 (solute carrier family 2 member 4)

Organism: Homo sapiens
Source: PhosphoSitePlus regulatory sites

Modified sites with a known effect (1):
- S274 phosphorylation: LERERPLsLLQLLGS | domain Sugar_tr | function: activity, induced | note: activation of glucose transport | PMID 17382906

Protein type: Membrane protein, integral; Membrane protein, multi-pass; Transporter; Transporter, SLC family
UniProt: P14672
